A human disease entry

[Genes]
DOCK11 (dedicator of cytokinesis 11)

Name of this disease: X-linked multisystem autoinflammatory disease with immune dysregulation
KEGG disease H02656
Category: Immune system disease

X-linked multisystem autoinflammatory disease with immune dysregulation (ADMIDX) is a rare inborn disease of hematopoiesis and immunity characterized by severe immune dysregulation and systemic inflammation, recurrent infections, and anemia. X-linked germline mutations in DOCK11 in the patients have been identified. Dedicator of cytokinesis (DOCK) proteins play a central role in actin cytoskeleton regulation. DOCK11 activates CDC42, a Rho-guanosine triphosphate hydrolases involved in actin cytoskeleton dynamics, among many cellular functions.

[Classification]
Human diseases in ICD-11 classification > 04 Diseases of the immune system > Autoinflammatory disorders > 4A60  Monogenic autoinflammatory syndromes

[Cross-references]
ICD-11: 4A60.Y
ICD-10: D89.8
MeSH: D056660
OMIM: 301109

[References]
Block J et al. Systemic Inflammation and Normocytic Anemia in DOCK11 Deficiency. N Engl J Med 389:527-539 (2023) doi:10.1056/NEJMoa2210054
Boussard C et al. DOCK11 deficiency in patients with X-linked actinopathy and autoimmunity. Blood 141:2713-2726 (2023) doi:10.1182/blood.2022018486
